A KEGG ortholog group

## Pathways
  FoxO signaling pathway (map04068)
  PI3K-Akt signaling pathway (map04151)

## Functional classification
  KEGG Orthology (KO) > Brite Hierarchies > Protein families: metabolism > Protein kinases
  Enzymes > 2. Transferases > 2.7  Transferring phosphorus-containing groups > 2.7.11  Protein-serine/threonine kinases > 2.7.11.1  non-specific serine/threonine protein kinase
  Protein kinases > Serine/threonine kinases: AGC group > SGK family [OT]

This ortholog is serum/glucocorticoid-regulated kinase 2.
KEGG ortholog K13303
Symbol: SGK2
EC: 2.7.11.1

## Genes in model organisms
  Homo sapiens (human): SGK2
  Mus musculus (house mouse): Sgk2
  Saccharomyces cerevisiae (budding yeast): YPK1, YPK2
  Rattus norvegicus (rat): Sgk2
  Danio rerio (zebrafish): sgk2a
  Schizosaccharomyces pombe (fission yeast): gad8

## References
  Friedrich B et al. The serine/threonine kinases SGK2 and SGK3 are potent stimulators of the epithelial Na+ channel alpha,beta,gamma-ENaC. Pflugers Arch 445:693-6 (2003) doi:10.1007/s00424-002-0993-8
  deHart AK et al. The conserved Pkh-Ypk kinase cascade is required for endocytosis in yeast. J Cell Biol 156:241-8 (2002) doi:10.1083/jcb.200107135
